Primary immune cell types identified within the TME include macrophages, polymorphonuclear cells, mast cells, natural killer cells (NK), dendritic cells, and T and B lymphocytes
Tumor-infiltrating lymphocyte therapy in triple-negative breast cancer: from mechanistic exploration to clinical translation. Yongxi Wang, et al. Front Immunol. 2026 Feb 27;17(NA). PMC12982332, F1

The primary immune cell types identified within the TME include macrophages, polymorphonuclear cells, mast cells, natural killer cells (NK), dendritic cells, and T and B lymphocytes. CD8+ T cells recognize specific antigen peptides on tumor cell surfaces and release substantial quantities of IFN-γ, granzyme B, and perforin to destroy tumor cells. CTLs constitute a class of T lymphocytes possessing cytotoxic functions against tumor cells. These effector T cells develop from activated naïve CD8+ T cells and exert tumor-killing capabilities. The polarized structure between CTLs and their target cells underpins the cytotoxic function of CTLs, ultimately leading to target cell death. CTLs primarily exert their tumor-specific killing activity through cytotoxic granules (CG) release. Additionally, secreting cytokines, CTLs exert cytotoxic activity by activating the Fas apoptosis pathway in target cells. Tissue-resident memory T (TRM) cells may mediate tumor protection by promoting tumor-immune equilibrium through cytokine secretion and/or through CD103-enhanced tumor cell killing. Within the tumor immune microenvironment, CD4+ T cells serve as helper T cells. These can be subdivided into distinct subsets that participate in immune regulation. DCs regulate the differentiation and polarization of naïve CD4+ T cells into various helper T cell subsets, such as Th1, Th2, Th9, Th17, Tfh, and Treg cells. Activated Th1 cells secrete two crucial Th1 cytokines: IFN-γ and TNF-α, mediating direct tumor growth inhibition by inducing cell death, senescence, cell cycle arrest, and proliferation arrest. Th1 cells are known to secrete IL-2, a cytokine that activates IL-2Rα expression and promotes proliferation in CD8+ T cells, thereby enhancing antitumor responses. Furthermore, Th1 cells can regulate B-cell-mediated antibody production and NK cell-dependent antibody-dependent cellular cytotoxicity (ADCC) in cancer. CD4+ regulatory T cells (Tregs) play a role in cancer progression by suppressing CD4+ and CD8+ effector responses through the anti-inflammatory cytokines secretion such as IL-4, IL-10, and TGF-β, and by exerting various other immunosuppressive effects on TME

Possible Homo sapiens genes, matched automatically to the figure's text: IL2RA, FAS, CD4
